Text mining of the figure suggests these Homo sapiens genes: EXO1, RAD51, BRCA2, PALB2, BRCA1, RAD52, PARP1, POLE, LIG1, LIG3, PAXX

Caption: DSB repair pathways. Repair pathway choice is influenced by blocking or initiating end resection. Typical regulatory proteins of these pathways are indicated. At the molecular level, pathway choice is determined by either 53BP1 or BRCA1 and CtIP. CtIP and the MRN complex are involved in extensive 5′ to 3′ resection of the duplex-DNA to generate stretches of single-stranded (ss)-DNA at DNA ends for HR, SSA, and MMEJ. In HR repair, the ssDNA overhangs resulting from DNA end resection are coated with RPA, which is subsequently replaced by RAD51 in a BRCA2-DSS1 complex-dependent manner. RAD51 mediated strand exchange and its association with BRCA1, BRCA2, and RAD54 are essential for the further promotion of the HR pathway.
Paper: Genomic Instability and Cancer Risk Associated with Erroneous DNA Repair. Ken-ichi Yoshioka, et al. Int J Mol Sci. 2021 Nov;22(22):12254. PMC8625880, F2
Pathway figure: Genomic Instability and Cancer Risk Associated with Erroneous DNA Repair
